Paxip1 (MGI:MGI:1890430)
GO-CAM causal activity model. Organism: Mus musculus.

Annotated activities:
- Paxip1 acts causally upstream of or within DNA damage response [direct assay: PMID 17500065]
Other statements:
- Paxip1 (located in nucleus) [direct assay: PMID 17500065]
- Paxip1 (part of histone methyltransferase complex) [direct assay: PMID 17500065]